Increase, mucous leads to Activate, mucosal defense
Key event relationship 1485, AOP-Wiki
Upstream event: Increase, mucous
Downstream event: Activate, mucosal defense

Part of:
- Gastric ulcer formation (AOP 217)